Organism: Homo sapiens
Location: Cell membrane; Peripheral membrane protein; Peripheral membrane protein; Cell junction; Cell junction; synapse; synapse; presynaptic cell membrane
General function: Involved in protein binding
Specific function: Rab effector involved in exocytosis. May act as scaffold protein
Domains: C2 (PF00168), PDZ (PF00595)

## Associated metabolites
Guanosine triphosphate

## Gene Ontology
Function: cation binding; rab gtpase binding; small gtpase regulator activity; gtpase regulator activity; nucleoside-triphosphatase regulator activity; enzyme regulator activity; protein binding; zinc ion binding; transition metal ion binding; binding; metal ion binding; ion binding
Process: establishment of localization; transport; protein transport; intracellular protein transport

## References
PMID 15489334, PMID 17081983, PMID 18187866, PMID 9872452, PMID 12620390

Protein: Regulating synaptic membrane exocytosis protein 2 (gene RIMS2, UniProt Q9UQ26, HMDBP08555, locus 8q22.3); also called RIM 2, Rab-3-interacting molecule 2, Rab-3-interacting protein 3